TRIM2
Type: protein
Organism: Homo sapiens
Identifier: Q9C040
Protein name: Tripartite motif-containing protein 2

Curated causal relations that act on it:
- UBE2D1 (Ubiquitin-conjugating enzyme E2 D1) up-regulates the activity of TRIM2 by binding.
  Evidence (PMID 18687884; Homo sapiens, HeLa cell): Here, we show that TRIM RING finger protein TRIM2, highly expressed in the nervous system, is an UbcH5a-dependent ubiquitin ligase. We further demonstrate that TRIM2 binds to neurofilament light subunit (NF-L) and regulates NF-L ubiquitination. Together, our results indicate that TRIM2 is an ubiquitin ligase that binds to and ubiquitinates NF-L and that TRIM2 deficiency leads to neurodegeneration in mice likely by altering NF-L metabolism with consequent NF-L accumulation in axons and impairment of axonal transport.
- Ub:E2 (complex: E2 conjugating enzyme, Ubiquitin) up-regulates the activity of TRIM2 by ubiquitination.
  Evidence (PMID 34199813; Homo sapiens): The ubiquitination process is mediated sequentially by three classes of enzymes consisting of a Ub-activating enzyme E1, a Ub-conjugating enzyme E2, and a Ub ligase E3. Ub is first activated by E1 in an adenosine 5′-triphosphate (ATP)-dependent manner t